Glycerolipid/phospholipid pathway (acyl chain 38:1) (GP_C38_1_mouse_v4_lipids_2)
============================================================

LIPID MAPS Pathway Editor map (mouse macrophage lipidomics).

Glycerol-3-P => 1-acyl-PA; enzyme: Gpam
Glycerol-3-P => 2-acyl-PA; enzyme: Pnpla3
1-acyl-PA => PA(38:1); enzyme: Agpat6
2-acyl-PA => PA(38:1)
PA(38:1) => CDP-DAG; enzyme: Cds1
CDP-DAG => PI(38:1); enzyme: Cdipt
CDP-DAG => PGP
PGP => PG(38:1)
PG(38:1) + CDP-DAG => Cardiolipin; enzyme: Cls
PA(38:1) => DAG; enzyme: Ppap2a
DAG => PA(38:1); enzyme: Dgkz
DAG + CDP-Choline => PC(38:1); enzyme: Chpt1
Choline-P => CDP-Choline; enzyme: Pcyt1a
Choline => Choline-P; enzyme: Chkb
PC(38:1) => Choline + PA(38:1); enzyme: Pld1
PE-(Me)2 => PC(38:1)
PE-Me => PE-(Me)2
PE(38:1) => PE-Me; enzyme: Pemt
CDP-Etn => PE(38:1)
Etn-P => CDP-Etn; enzyme: Pcyt2
PE(38:1) => 1-acyl-PE; enzyme: Pla2g1b
PC(38:1) => 1-acyl-PC; enzyme: Pla2g1b
PC(38:1) => PS(38:1); enzyme: Ptdss1
PE(38:1) => PS(38:1); enzyme: Ptdss2
PS(38:1) => PE(38:1); enzyme: Pisd
Etn => Etn-P; enzyme: Etnk1
PE(38:1) => PA(38:1); enzyme: Pld1